Pathway: NAD(+) biosynthesis
Organism: Listeria monocytogenes serotype 4b (strain F2365)

Class: Cofactor biosynthesis

Sub-pathway: deamido-NAD(+) from nicotinate D-ribonucleotide
Step 1 of 1: Probable nicotinate-nucleotide adenylyltransferase, gene nadD (LMOf2365_1507), UniProt Q71ZI2, EC 2.7.7.18
  nicotinate beta-D-ribonucleotide + ATP + H(+) = deamido-NAD(+) + diphosphate [RHEA:22860]
  Function: Catalyzes the reversible adenylation of nicotinate mononucleotide (NaMN) to nicotinic acid adenine dinucleotide (NaAD).
  Evidence for the pathway: by sequence model

Sub-pathway: NAD(+) from deamido-NAD(+) (ammonia route)
Step 1 of 1: NH(3)-dependent NAD(+) synthetase, gene nadE (LMOf2365_1107), UniProt Q720Y0, EC 6.3.1.5
  deamido-NAD(+) + NH4(+) + ATP = AMP + diphosphate + NAD(+) + H(+) [RHEA:21188]
  Evidence for the pathway: by sequence model

Sub-pathway: quinolinate from iminoaspartate
Step 1 of 1: Quinolinate synthase, gene nadA (LMOf2365_2050), UniProt Q71XZ5, EC 2.5.1.72
  iminosuccinate + dihydroxyacetone phosphate => quinolinate + phosphate + 2 H2O + H(+) [RHEA:25888]
  Cofactors: [4Fe-4S] cluster
  Location: Cytoplasm
  Function: Catalyzes the condensation of iminoaspartate with dihydroxyacetone phosphate to form quinolinate.
  Evidence for the pathway: by sequence model
